Target: natriuretic peptide receptor 3
Class: catalytic receptor
Family: Transmembrane guanylyl cyclases
Genes: human NPR3; mouse Npr3; rat Npr3

Ligands:
Endogenous: osteocrin [OSTN] (antagonist, selective; human; PMID 17951249, 33740666)
PL-3994 (agonist; pKi 8.1; human; PMID 23154072)
cANF4-23 (agonist, selective; human; PMID 2823385)
AP811 (antagonist, binding, selective; pKi 9.3; human; PMID 10987424)
M372049 (antagonist, selective; human; PMID 15337698)
[125I]ANP (human) (non-selective; human)

Rank order of potency: atrial natriuretic peptide > C-type natriuretic peptide ≥ brain natriuretic peptide (Human)